Kinetic measurements of one enzymatic reaction
Homo sapiens: aldehyde dehydrogenase (NAD+) (EC 1.2.1.3).
  forward direction; rate law Inhibition; pH 7.5, 25 °C; concentration(6-(dimethylamino)-2-naphthaldehyde) 5e-08 M, Vmax 3.833e-06 mol s^-1 g^-1, Ki(Disulfiram) 2e-07 ± 1e-08 M, concentration(Disulfiram) 0 to 1e-06 M, concentration(NAD+) 0.00075 M
Homo sapiens: aldehyde dehydrogenase (NAD+) (EC 1.2.1.3). Source: Kinetics and Specificity of Human Liver Aldehyde Dehydrogenases toward Aliphatic, Aromatic, and Fused Polycyclic Aldehydes (PMID 8605195).
  forward direction; tissue liver; pH 9.5, 25 °C; kcat 2.667 ± 0.6667 s^-1, Km(6-(dimethylamino)-2-naphthaldehyde) 6.3e-09 ± 1.8e-09 M
Homo sapiens: aldehyde dehydrogenase (NAD+) (EC 1.2.1.3), ALDH2 (P05091). Source: Kinetics and Specificity of Human Liver Aldehyde Dehydrogenases toward Aliphatic, Aromatic, and Fused Polycyclic Aldehydes (PMID 8605195).
  forward direction; tissue liver; pH 9.5, 25 °C; Km(6-(dimethylamino)-2-naphthaldehyde) 2.3e-09 ± 1.2e-09 M, kcat 0.6167 ± 0.03333 s^-1

Reaction: NAD+ + H2O + 6-(dimethylamino)-2-naphthaldehyde <-> NADH + H+ + 6-(dimethylamino)-2-naphthoate (SABIO-RK)
MetaNetX Reaction: MNXR133044